MNXR159030: Acetyl CoA C acyltransferase 3 oxophenylnonanoyl CoA

Reaction: 3 Oxophenylnonanoyl CoA (MNXM1091907) + CoA (MNXM727276) = Phenyl Heptanoyl CoA Phe C70CoA (MNXM1093997) + acetyl-CoA (MNXM1104266)
Not balanced or not checked.
Compounds:
- 3 Oxophenylnonanoyl CoA (MNXM1091907; biggM:3opnonacoa)
- CoA (MNXM727276; chebi:57287), C21H32N7O16P3S, charge -4, SMILES CC(C)(COP(=O)([O-])OP(=O)([O-])OC[C@H]1O[C@@H](N2C=NC3=C2N=CN=C3N)[C@H](O)[C@@H]1OP(=O)([O-])[O-])[C@@H](O)C(=O)NCCC(=O)NCCS
- Phenyl Heptanoyl CoA Phe C70CoA (MNXM1093997; biggM:phpcoa)
- acetyl-CoA (MNXM1104266; chebi:57288), C23H34N7O17P3S, charge -4, SMILES CC(=O)SCCNC(=O)CCNC(=O)[C@H](O)C(C)(C)COP(=O)([O-])OP(=O)([O-])OC[C@H]1O[C@@H](N2C=NC3=C2N=CN=C3N)[C@H](O)[C@@H]1OP(=O)([O-])[O-]

The same reaction in each source database:
- BiGG KAT13 (Acetyl CoA C acyltransferase 3 oxophenylnonanoyl CoA): Acetyl-CoA + Phenyl Heptanoyl CoA Phe C70CoA = Coenzyme A + 3 Oxophenylnonanoyl CoA
